Organism: Escherichia coli O6:H1 (strain CFT073 / ATCC 700928 / UPEC)

Member: Glycogen synthase, gene glgA (c4216), UniProt P0A6U9, EC 2.4.1.21
  [(1->4)-alpha-D-glucosyl](n) + ADP-alpha-D-glucose = [(1->4)-alpha-D-glucosyl](n+1) + ADP + H(+) [RHEA:18189]
Member: 1,4-alpha-glucan branching enzyme GlgB, gene glgB (c4219), UniProt Q8FCR7, EC 2.4.1.18
  Transfers a segment of a (1->4)-alpha-D-glucan chain to a primary hydroxy group in a similar glucan chain.
  Function: Catalyzes the formation of the alpha-1,6-glucosidic linkages in glycogen by scission of a 1,4-alpha-linked oligosaccharide from growing alpha-1,4-glucan chains and the subsequent attachment of the oligosaccharide to the alpha-1,6 position.
  Evidence for the pathway: by sequence model
Member: Glucose-1-phosphate adenylyltransferase, gene glgC (c4217), UniProt P0A6V2, EC 2.7.7.27
  alpha-D-glucose 1-phosphate + ATP + H(+) = ADP-alpha-D-glucose + diphosphate [RHEA:12120]
  Regulation: Allosterically activated by fructose-1,6-bisphosphate (F16BP) and inhibited by AMP.
  Function: Involved in the biosynthesis of ADP-glucose, a building block required for the elongation reactions to produce glycogen. Catalyzes the reaction between ATP and alpha-D-glucose 1-phosphate (G1P) to produce pyrophosphate and ADP-Glc.
  Evidence for the pathway: by sequence model

Pathway: glycogen biosynthesis (glycan biosynthesis) in Escherichia coli O6:H1 (strain CFT073 / ATCC 700928 / UPEC).
